One carbon pool by folate in Saccharomyces cerevisiae S288C
Subsystem of Smallbone2013 - Yeast metabolic model with linlog rate law (BioModels BIOMD0000000471), a genome-scale metabolic model of Saccharomyces cerevisiae S288C. It holds 11 reactions.
The model assigns no subsystems; reactions are grouped by the KEGG pathway of their KEGG reaction, so a group may be only a fragment of its pathway.

- 5,10-methylenetetrahydrofolate + NADPH <-> 5-methyltetrahydrofolate + NADP(+) in the cell. 5,10-methylenetetrahydrofolate reductase (NADPH), no gene assigned.
- 5-methyltetrahydrofolate + L-homocysteine <-> L-methionine + THF in the cell. methionine synthase, no gene assigned.
- dihydrofolic acid + NADPH <-> NADP(+) + THF in the cell. dihydrofolate reductase, no gene assigned.
- 5,10-methylenetetrahydrofolate + NADP(+) <-> 5,10-methenyl-THF + NADPH in the cell. methylenetetrahydrofolate dehydrogenase (NADP), no gene assigned.
- 5,10-methenyl-THF <-> 10-formyl-THF in the cell. methenyltetrahydrifikate cyclohydrolase, no gene assigned.
- 10-formyl-THF + ADP + phosphate <-> ATP + formate + THF in the cell. formate-tetrahydrofolate ligase, no gene assigned.
- 10-formyl-THF + 5-phospho-ribosyl-glycineamide <-> 5'-phosphoribosyl-N-formylglycineamide + THF in the cell. glycinamide ribotide transformylase, no gene assigned.
- L-serine + THF <-> 5,10-methylenetetrahydrofolate + L-glycine in the cell. glycine hydroxymethyltransferase, no gene assigned.
- 5,10-methylenetetrahydrofolate + NAD <-> 5,10-methenyl-THF + NADH in the cell. methylenetetrahydrofolate dehydrogenase (NAD), no gene assigned.
- 5,10-methylenetetrahydrofolate + dUMP <-> dihydrofolic acid + dTMP in the cell. thymidylate synthase, no gene assigned.
- 10-formyl-THF + AICAR <-> phosphoribosyl-formamido-carboxamide + THF in the cell. phosphoribosylaminoimidazolecarboxamide formyltransferase, no gene assigned.